Text mining of the figure suggests these Homo sapiens genes: FUT3, INA, TP53, TP63, TP73, PRRT2, PRKCA, PRKCB, PRKCD, PRKCE, PRKCG, PRKCH, PRKCI, PRKCQ, PRKCZ, PRKD3, BCL2, TLX2

Caption: Possible mechanisms that make the diabetic heart more or less susceptible to infarction following ischemia reperfusion. (A) Diabetes can render the heart more susceptible to infarction. (A1) A diabetes-associated increase in the activity of p53, leading to the initiation of cell death pathway []. (A2) High-glucose causes a decrease in the activity of transcription factor HIF-1α, a subsequent downregulation of VEGF and less revascularization following ischemia []. This results in cell death and larger infarct volume. (B) Diabetes can protect the heart against infarction. (B1) Hyperglycaemia is cardioprotective due to the increased availability of glucose which is the hearts preferred substrate in times of stress. (B2/3) The Na+/Ca2+ and Na+/H+ exchangers in the diabetic heart reportedly have decreased activity; therefore the diabetic heart accumulates less of these ions preventing overload and the associated detrimental effects []. (B4) Diabetes is associated with an increased release of reactive oxygen species (ROS); a possible subsequent release of free radical scavenging enzymes increase the level of antioxidants within the myocardium protecting the heart from the consequence of IRI []. (B5) An increased basal level of prosurvival kinases in diabetes []. (B6) PKC-ε increases in diabetes, activating the mitochondrial KATP channel causing subsequent reduction in calcium accumulation and increasing ATP synthesis. PKC-ε also persistently translocate during ischemia but only in diabetic hearts []. (B7) High glucose caused reduction in cell death proteins and increased anti apoptotic bcl-2 [].
Paper: The Diabetic Heart: Too Sweet for Its Own Good?. Hannah J. Whittington, et al. Cardiol Res Pract. 2012;2012:845698. PMC3296224, F2
Pathway figure: Possible mechanisms that make the diabetic heart more or less susceptible to infarction following ischemia reperfusion
